# Fursultiamine hydrochloride (JP18)
KEGG drug D03321
Also called: Thiamine tetrahydrofurfuryl disulfide hydrochloride; Alinaxin (TN)

## Properties
Formula: C17H26N4O3S2. HCl
Exact mass: 434.1213
Mol weight: 435.01

## Efficacy
Supplement (vitamin B1)

## Classification
Therapeutic category of drugs in Japan > 3  Agents affecting metabolism > 31  Vitamins > 312  Vitamin B1 preparations > 3122  Vitamin B1 derivatives
Classification of Japanese OTC drugs > Nourishing tonics and health supplements > 35 Vitamin B1 based drugs
Classification of Japanese OTC drugs > Nourishing tonics and health supplements > 42 Vitamin B1B6B12 based drugs
Classification of Japanese OTC drugs > Nourishing tonics and health supplements > 43 Vitamin containing supplements
Risk category of Japanese OTC drugs > Third-class OTC drugs > Inorganic and organic chemicals > Fursultiamine
Drugs listed in the Japanese Pharmacopoeia > Chemicals

## Comment
Vitamin B1 derivative
Same as: C18376
Therapeutic category: 3122
Product: D03321<JP>
Product (mixture): D04919<JP> D08829<JP>

## Cross-references
CAS: 2105-43-3
PubChem: 17397471
LigandBox: D03321
NIKKAJI: J300.710C
